Text mining of the figure suggests these Homo sapiens genes: AANAT, IDO1, KMO
Text mining of the figure suggests these Mus musculus genes: Aanat, Ido1, Maoa, Kmo

Caption: Endogenous tryptophan metabolic pathways. In the gut, about 1%–2% of dietary tryptophan is metabolized through Tph1 mediated 5‐HT pathway. About 95% of dietary tryptophan is metabolized through IDO1 mediated kynurenine pathway. (1) 5‐HT pathway of tryptophan metabolism occurs mainly in the enterochromaffin cells. (2) Kynurenine pathway of tryptophan metabolism occurs mainly in the intestinal epithelial cells (shown) and antigen‐presenting cells (not shown). 5‐HT can enter portions of the kynurenine pathway via conversion to 5‐hydroxykynuramine by IDO1. 5‐HTP can also be converted to 5‐hydroxykynurenine by IDO1. Key enzymes are represented in blue
Paper: Tryptophan‐derived serotonin‐kynurenine balance in immune activation and intestinal inflammation. Sabah Haq, et al. FASEB J. 2021 Oct;35(10):e21888. PMC9292703, F1
Pathway figure: Tryptophan‐derived serotonin‐kynurenine balance in immune activation and intestinal inflammation
